# Urdamycin A
KEGG compound C12413
Also called: Kerriamycin B

## Properties
- Formula: C43H56O17
- Exact mass: 844.3518
- Mol weight: 844.89

## Reactions
- Urdamycin G + dTDP-D-olivose <=> Urdamycin A + dTDP (R06668, EC 2.4.1.-)

## Pathways
- Biosynthesis of type II polyketide products (map01057)
- Biosynthesis of secondary metabolites (map01110)

## Classification
- Lipids > PK  Polyketides > PK08 Angucyclines
- Secondary metabolites in pathway maps [br08011.html] > Biosynthetic pathways and modules of secondary metabolites

## Cross-references
- CAS: 98474-21-6
- PubChem: 582803
- ChEBI: 32279
- KNApSAcK: C00017825
- J-GLOBAL: J40.723B
